CENPF/CDK1 signaling pathway enhances the progression of adrenocortical carcinoma by regulating the G2/M-phase cell cycle
CENPF/CDK1 signaling pathway enhances the progression of adrenocortical carcinoma by regulating the G2/M-phase cell cycle. Yu-gang Huang, et al. J Transl Med. 2022;20:78. PMC8818156, F8

Mechanism diagram. Overexpressed CENPF could induce the expression of CDK1, augment G2/M-phase conversion, promote cell proliferation and lead to the accumulation of abnormal gene mutations, namely TMB, during the process of DNA replication or cell cycle. Meanwhile, these tumor signatures, including DNA damage, etc., might trigger the activation of the p53 signaling pathway and the downstream expression of p21 and Bax, thus inducing p53 mediated anti-tumor effect by arresting the cell cycle of G2/M-phase and boosting cell apoptosis in ACC

Text mining of the figure suggests these Homo sapiens genes: CENPF, E2F1, CCNB1, CDK1, BAX
